Text mining of the figure suggests these Homo sapiens genes: SOX2, NANOG, SFRP4, WNT3A, FOXP3, CD4

Caption: sFRP4 plays diverse roles in different tumors. In ovarian cancer, liver cancer, lung cancer, and cervical cancer, sFRP4 inhibits the Wnt signaling pathway, thereby suppressing the expression of Cyclin D1, c-Myc, Survivin, and MMP-2, which collectively restrain tumor progression. In head and neck squamous cell carcinoma, sFRP4 inhibits the Wnt pathway, leading to downregulation of stemness markers (SOX2, Nanog, OCT4) in cancer stem cells, resulting in impaired spheroid formation, increased apoptosis, and enhanced chemosensitivity. In breast cancer, sFRP4 recruits B cells to suppress tumor progression, and sFRP4-positive CAFs secrete sFRP4 to inhibit the Wnt pathway in tumor cells, further blocking EMT and tumor growth. In glioma, sFRP4 promotes tumor cell apoptosis by inhibiting the Wnt-Ca2+ and Fas-p53 pathways and acts as a transcription factor to regulate DKK1 expression. In pleural mesothelioma, sFRP4 binds to Wnt3a to prevent Wnt pathway activation and induces metabolic reprogramming in cancer stem cells by modulating GSK-3β, pAkt, and COXIV, thereby suppressing tumor progression. Additionally, sFRP4 triggers apoptosis in vascular endothelial cells via the Wnt-Ca2+ and NO-cGMP pathways. sFRP4 exerts anti-proliferative effects, disrupts tumor spheroids, and reduces glucose uptake, glutamine uptake, glutamate secretion, and redox activity. However, in prostate cancer, sFRP4 expression is positively correlated with FOXP3+ Treg cell infiltration. sFRP4 promoted the secretion of T cell specific cytokines and increased the recruitment of CD4+ T cells, which may promote the Treg differentiation process. Collectively, these findings highlight sFRP4 as a novel prognostic biomarker and potential therapeutic target in pancreatic cancer. Abbreviations: CAF: Cancer-associated fibroblast; COXIV: Cytochrome c oxidase subunit IV; CSC: Cancer stem cell; Dkk1: Dickkopf-related protein 1; EMT: Epithelial-mesenchymal transition; FOXP3: Forkhead box protein P3; GSK-3β: Glycogen synthase kinase 3 beta; MMP-2: Matrix metalloproteinase-2; NO: Nitric oxide; OCT4: Octamer-binding transcription factor 4; pAkt: Phosphorylated protein kinase B; SOX2: Sex-determining region Y-box 2; Treg: Regulatory T cell; Wnt: Wingless/Integrated signaling pathway
Paper: Secreted frizzled-related protein 4 (sFRP4) in cancer—Dual roles in tumorigenesis and therapeutic potential: A review. Yu Jiang, et al. Biomol Biomed. 2025 Sep 29;26(2). PMC12505536, F2
Pathway figure: sFRP4 plays diverse roles in different tumors
